Nefm (MGI:MGI:97314)
Organism: Mus musculus
Type: Gene Ontology causal activity model

Annotated activities:
- Nefm acts causally upstream of or within neurofilament cytoskeleton organization (occurs in spinal cord; occurs in neuron) [genetic interaction: PMID 10461886]
- Nefm acts causally upstream of or within neurofilament cytoskeleton organization (occurs in CNS neuron (sensu Vertebrata); occurs in spinal cord) [mutant phenotype: PMID 9566972]
- Nefm acts causally upstream of or within intermediate filament bundle assembly (occurs in neuron; occurs in spinal cord) [genetic interaction: PMID 10461886]
- Nefm acts causally upstream of or within intermediate filament cytoskeleton organization [mutant phenotype: PMID 14561875]
- Nefm acts causally upstream of or within neurofilament cytoskeleton organization (occurs in peripheral nervous system neuron; occurs in sciatic nerve) [mutant phenotype: PMID 9566972]
- Nefm acts causally upstream of or within axo-dendritic transport (occurs in neuron; occurs in spinal cord) [mutant phenotype: PMID 10461886]
- Nefm acts causally upstream of or within microtubule cytoskeleton organization (occurs in spinal cord; occurs in neuron) [genetic interaction: PMID 10461886]
- Nefm acts causally upstream of or within regulation of axon diameter [mutant phenotype: PMID 9566972]
Other statements:
- Nefm (located in axon (part of hippocampus; part of neuron)) [direct assay: PMID 10712642]
- Nefm (located in axon (part of motor neuron)) [direct assay: PMID 10482234]
- Nefm (located in axon (part of neuron; part of optic nerve)) [direct assay: PMID 8110465]
- Nefm (located in axon (part of retina horizontal cell)) [direct assay: PMID 19389377]
- Nefm (located in axon (part of retinal ganglion cell; part of optic chiasma)) [direct assay: PMID 12971893]
- Nefm (located in neurofilament (part of motor neuron)) [direct assay: PMID 10482234]
- Nefm (located in neurofilament (part of neural crest derived neuron; part of gut)) [direct assay: PMID 10221457]
- Nefm (located in neurofilament (part of optic chiasma; part of retinal ganglion cell)) [direct assay: PMID 12971893]
- Nefm (located in neurofilament) [direct assay: PMID 15248193]
- Nefm (located in neuromuscular junction (part of motor neuron; part of tibial nerve)) [direct assay: PMID 15713258]
- Nefm (located in neuromuscular junction) [direct assay: PMID 20826656]
- Nefm (located in neuron projection) [direct assay: PMID 23861879]
- Nefm (located in postsynaptic density) [direct assay: PMID 17114649]
- intermediate filament bundle assembly (occurs in spinal cord) [genetic interaction: PMID 10461886]
- neurofilament cytoskeleton organization (occurs in spinal cord) [genetic interaction: PMID 10461886]